RHPN2P1 (Homo sapiens): relations recorded in Comparative Toxicogenomics Database

RHPN2P1 is affected by caffeine [PMID 35688186].